Reaction: 3-O-(beta-D-galactosyl-(1->4)-beta-D-xylosyl)-L-seryl-[protein] + UDP-alpha-D-galactose = 3-O-(beta-D-galactosyl-(1->3)-beta-D-galactosyl-(1->4)-beta-D-xylosyl)-L-seryl-[protein] + UDP
Not balanced or not checked.

The same reaction in each source database:
- Rhea: 3-O-(beta-D-galactosyl-(1->4)-beta-D-xylosyl)-L-seryl-[protein] + UDP-alpha-D-galactose = 3-O-(beta-D-galactosyl-(1->3)-beta-D-galactosyl-(1->4)-beta-D-xylosyl)-L-seryl-[protein] + UDP + H(+)

Names: galactosylxylosylprotein 3-beta-galactosyltransferase
EC numbers: 2.4.1.134 (galactosylxylosylprotein 3-beta-galactosyltransferase)
Source identifiers: Rhea 11780
MetaNetX MNXR165489
